The Cell Wall (Outer Membrane) Porin-2 (PorA2) Family (TC 1.B.98)

Transporter Classification Database family. Class 1: Channels/Pores; subclass 1.B: β-Barrel Porins.

The Cell Wall (Outer Membrane) Porin-2 (PorA2) Family This family (DUF3068; pfam11271) includes members of about 375 aas with two very hydrophobic TMSs at the N- and C-termini. The PorA of Corynebacterium amycolatum forms water-filled channels that favor the permeation of cations (Dörner et al. 2009Soltan Mohammadi et al. 2013). The 'cell-wall' channel is wide and water-filled and has a narrow selectivity for cations (Dörner et al. 2009).